Organism: Oryza sativa

Steps in order:

Reaction 1: Glycerol kinase
ATP + Glycerol -> ADP + G3P
Takes place in: cytosol
Catalyst: glycerol kinase, glycerol kinase activity (EC 2.7.1.30)
Where:
  G3P = sn-glycerol 3-phosphate(2-)
  glycerol kinase = any of FGGY family of carbohydrate kinases (LOC_OS04G55410), FGGY family of carbohydrate kinases (LOC_OS02G08130) (Os02g0177900)
Followed by: step 2

Reaction 2: Glycerol-3-phosphate dehydrogenase
G3P + ubiquinone -> DHAP + ubiquinol
Takes place in: cytosol
Catalyst: glycerol-3-phosphate dehydrogenase (LOC_Os04g14790) (Os04g0224900), glycerol-3-phosphate dehydrogenase (quinone) activity (EC 1.1.5.3)
Where:
  ubiquinone = ubiquinones
  DHAP = glycerone phosphate(2-)

Genes (3): LOC_OS04G55410, Os02g0177900, Os04g0224900

Pathway: Glycerol degradation I
Plant Reactome R-OSA-1119321; GO: glycerol catabolic process (GO:0019563)

Parent pathway: Carbohydrate metabolism

glycerol degradation I
Data source: RiceCyc